Target: AP3S1
Organism: Homo sapiens
Identifier: Q92572
Protein name: AP-3 complex subunit sigma-1

Regulation collected from pathway and interaction resources:
1. EPAS1 (Endothelial PAS domain-containing protein 1) regulates transcription of AP3S1 [PAZAR; PMID 20061373]
2. Binding partners, no direction known: AP3D1 [HINT, HPRD; PMID 15469849, 33961781]

Intercellular roles and location: intracellular